Curated chemical-gene interactions, Comparative Toxicogenomics Database
Organism: Salmo salar

Effects on cell and tissue processes:
- the compound results in increased negative regulation of reactive oxygen species biosynthetic process, in Hepatocytes (PMID 35429611)

Compound: Benzo(a)pyrene (MeSH D001564)
